Mib1 (MGI:MGI:2443157)
Organism: Mus musculus
Type: Gene Ontology causal activity model

Annotated activities:
- Mib1 acts causally upstream of or within somitogenesis [mutant phenotype: PMID 16000382]
- Mib1 acts causally upstream of or within negative regulation of neuron differentiation (occurs in future hindbrain) [mutant phenotype: PMID 16000382]
- Mib1 acts causally upstream of or within neural tube formation (results in formation of anatomical entity neural tube) [mutant phenotype: PMID 16000382]
- Mib1 acts causally upstream of or within Notch signaling pathway [mutant phenotype: PMID 16000382]
- Mib1 acts causally upstream of or within negative regulation of neuron differentiation (occurs in future forebrain) [mutant phenotype: PMID 16000382]
- Mib1 acts causally upstream of or within blood vessel development (occurs in arterial system) [mutant phenotype: PMID 16000382]
- Mib1 acts causally upstream of or within heart looping [mutant phenotype: PMID 16000382]
- Mib1 acts causally upstream of or within blood vessel development (occurs in extraembryonic vascular system) [mutant phenotype: PMID 16000382]
- Mib1 acts causally upstream of or within positive regulation of endocytosis [direct assay: PMID 16000382]
- Mib1 acts causally upstream of or within in utero embryonic development [mutant phenotype: PMID 16000382]
- Mib1 acts causally upstream of or within heart development (results in development of heart mesentery) [mutant phenotype: PMID 16000382]
- Mib1 has protein binding; input Dll4 [physical interaction: PMID 16000382]
- Mib1 has protein binding; input Dll1 [physical interaction: PMID 16000382]
- Mib1 has protein binding; input Jag2 [physical interaction: PMID 16000382]
- Mib1 has protein binding; input Jag1 [physical interaction: PMID 16000382]
- Mib1 has protein binding; input Dll3 [physical interaction: PMID 16000382]
Other statements:
- Mib1 (located in cytoplasmic vesicle) [direct assay: PMID 16000382]